Caption: Schematic diagram of the Na+cycle of alkaliphilic Bacillus pseudofirmus OF4. Alkaliphilic B. pseudofirmus OF4 grows well around pH 10, and the intracellular pH is maintained around 8.2. The Mrp-type Na+/H+ antiporter performs a crucial role in the maintenance of intracellular ion concentrations and pH homeostasis. Na+/H+ antiporters catalyze proton accumulation in the cytoplasm while cells are extruding H+ during respiration. Na+ re-entry in support of pH homeostasis is achieved by Na+: solute symporters. When Na+ entry is limited, e.g., at low [Na+] concentrations or a lack of symporter substrates, the voltage-gated Na channel operates as a physiologically important ensuring a re-entry route for Na+. The Na+-driven flagellar motor (MotPS channel) functions as a secondary pathway. SDH, succinate dehydrogenase; MQ, menaquinone; Ndh-II, type II NADH:quinone oxidoreductase.
Paper: A Hydrophobic Small Protein, BpOF4_01690, Is Critical for Alkaliphily of Alkaliphilic Bacillus pseudofirmus OF4. Tetsuaki Takahashi, et al. Front Microbiol. 2018;9:1994. PMC6120979, F1
Pathway figure: Schematic diagram of the Na+cycle of alkaliphilic Bacillus pseudofirmus OF4
